Pathway figure: Summary chart
Paper: Transcriptomics of tissue exosomes to investigate miR-195-5p’s amelioration of endometrial fibrosis via the YAP-Smad7 pathway: an animal study. Jia-ming Chen, et al. J Transl Med. 2024;22(NA). PMC11580480, F8
Text mining of the figure suggests these Homo sapiens genes: EGFR, MST1, SAV1, SMAD2, SMAD3, SMAD7, SMAD4

Caption: Summary chart. This study begins with models of normal and intrauterine adhesions. To investigate the fibrosis mechanism, we identified differential miR-195-5p through tissue exosome sequencing and verified our findings across cell, tissue, animal, and human levels. Treatment with agomir-195-5p increased Smad7 by inhibiting YAP in the Hippo pathway, reducing ECM deposition and reversing myofibroblast transdifferentiation. This led to the repair of endometrial fibrosis, resulting in a thicker endometrium and increased gland number
